nepetalactol dehydrogenase
Rhea reaction RHEA:61428

Enzyme classification: EC 1.1.1.419, nepetalactol dehydrogenase
Equation: cis-trans-nepetalactol + NAD(+) = cis-trans-nepetalactone + NADH + H(+)
Left side:
- cis-trans-nepetalactol: CHEBI:71494; formula C10H16O2, charge 0; SMILES CC1=COC(O)[C@H]2[C@@H]1CC[C@@H]2C
- NAD(+) [NAD(1−)]: CHEBI:57540; formula C21H26N7O14P2, charge -1; SMILES NC(=O)c1ccc[n+]([C@@H]2O[C@H](COP(=O)([O-])OP(=O)([O-])OC[C@H]3O[C@@H](n4cnc5c(N)ncnc54)[C@H](O)[C@@H]3O)[C@@H](O)[C@H]2O)c1
Right side:
- cis-trans-nepetalactone: CHEBI:7518; formula C10H14O2, charge 0; SMILES CC1=COC(=O)[C@H]2[C@@H]1CC[C@@H]2C
- NADH [NADH(2−)]: CHEBI:57945; formula C21H27N7O14P2, charge -2; SMILES NC(=O)C1=CN([C@@H]2O[C@H](COP(=O)([O-])OP(=O)([O-])OC[C@H]3O[C@@H](n4cnc5c(N)ncnc54)[C@H](O)[C@@H]3O)[C@@H](O)[C@H]2O)C=CC1
- H(+) [hydron]: CHEBI:15378; formula H, charge 1; SMILES [H+]
Reaction SMILES (left to right): [H][C@]12CC[C@H](C)[C@@]1([H])C(O)OC=C2C.NC(=O)C1=CC=C[N+]([C@@H]2O[C@H](COP(=O)([O-])OP(=O)([O-])OC[C@H]3O[C@@H](N4C=NC5=C4N=CN=C5N)[C@H](O)[C@@H]3O)[C@@H](O)[C@H]2O)=C1>>[H][C@]12CC[C@H](C)[C@@]1([H])C(=O)OC=C2C.NC(=O)C1=CN([C@@H]2O[C@H](COP(=O)([O-])OP(=O)([O-])OC[C@H]3O[C@@H](N4C=NC5=C4N=CN=C5N)[C@H](O)[C@@H]3O)[C@@H](O)[C@H]2O)C=CC1.[H+]
Status: approved, chemically balanced.
Cross-references: MetaCyc RXN-20747

Enzymes curated in Swiss-Prot (1 proteins, 1 organisms):
- Nepeta racemosa (Catmint) (Raceme catnip): NEPS1, (+)-cis,trans-nepetalactol synthase NEPS1 (A0A3Q8GL18; physiological direction left-to-right; experimental; PMID:30531909, PMID:30664302)

Literature: PMID:30664302, PMID:30531909
